Source: MetaCyc pathway diagram

Processes:
1. β-L-arabinopyranose + ATP => β-L-arabinose 1-phosphate + ADP + H+
   catalysed by: arabinose kinase; arabinose kinase (needs or is activated by Co2+, Mg2+, Mn2+)
2. H+ + UTP + β-L-arabinose 1-phosphate <=> UDP-β-L-arabinopyranose + diphosphate
   catalysed by: UDP-sugar pyrophosphorylase; UDP-L-arabinose pyrophosphorylase [multifunctional] (needs or is activated by Mg2+, Mn2+)

Pathway name: UDP-β-L-arabinose biosynthesis II (from β-L-arabinose)

Identifier: PWY-82
